Reaction: O2 + Scoparone <-> Unknown + 3-[4-Methoxy-p-(3,6)-benzoquinone]-2-propenoate (SABIO-RK)

Mus musculus: unspecific monooxygenase (EC 1.14.14.1), Cyp2c29 (Q64458). Source: Oxidative hydrolysis of scoparone by cytochrome p450 CYP2C29 reveals a novel metabolite (PMID 11437368).
  Scoparone + O2 => Unknown + 3-[4-Methoxy-p-(3,6)-benzoquinone]-2-propenoate; tissue liver; pH 7.6, 37 °C; Vmax 0.05683 M s^-1 M^-1, Km(Scoparone) 3.031e-05 M, concentration(Scoparone) 5e-06 to 8e-05 M